Decrease, Mitochondrial membrane potential
Key event 1770, AOP-Wiki

Level of organisation: Cellular
Upstream events: Increase, Reactive oxygen species; Inhibition, Mitochondrial Electron Transport Chain Complexes
Downstream events: Oxidative phosphorylation, decreased; Mitochondrial ATP production, decreased; Increase, Mitochondrial dysfunction

Part of:
- Excessive reactive oxygen species production leading to mortality (2) (AOP 328, as key event)
- Deposition of ionising energy leading to population decline via mitochondrial dysfunction (AOP 387, as key event)
- Kidney failure induced by inhibition of mitochondrial electron transfer chain through apoptosis, inflammation and oxidative stress pathways (AOP 447, as key event)